Pathway figure: Reduced Oxidative Pentose Phosphate Pathway Flux in Recombinant Xylose-Utilizing Saccharomyces cerevisiae Strains Improves the Ethanol Yield from Xylose
Paper: Reduced Oxidative Pentose Phosphate Pathway Flux in Recombinant Xylose-Utilizing Saccharomyces cerevisiae Strains Improves the Ethanol Yield from Xylose. Marie Jeppsson, et al. Appl Environ Microbiol. 2002 Apr;68(4):1604-1609. PMC123863, F1
Text mining of the figure suggests these Homo sapiens genes: IGLL1, NISCH, PLXNA3

Caption: Internal metabolic fluxes of TMB3001 (ZWF1) and of TMB3255 (Δzwf1) (bold) in chemostat cultures at a dilution rate of 0.06 h−1 (upper value of each pair) and 0.12 h−1 (lower value) with a feed containing 20 g of xylose liter−1 and 20 g of glucose liter−1. TMB3001 has a wild-type level of G6PDH. TMB3255 is deficient in G6PDH. All fluxes are normalized to a total specific sugar consumption of 100 mmol per g (dry weight) of cells per h. Substances shown inside boxes are substrates or products excreted into the medium. P, phosphate; DHAP, dihydroxyacetone phosphate; G-3-P, glyceraldehyde 3-phosphate.
